Organism: Chlorobium phaeovibrioides (strain DSM 265 / 1930) (Prosthecochloris vibrioformis (strain DSM 265))

Sub-pathway: (R)-pantoate from 3-methyl-2-oxobutanoate
Step 1 of 2: 3-methyl-2-oxobutanoate hydroxymethyltransferase, gene panB (Cvib_0725), UniProt A4SE31, EC 2.1.2.11
  (6R)-5,10-methylene-5,6,7,8-tetrahydrofolate + 3-methyl-2-oxobutanoate + H2O = 2-dehydropantoate + (6S)-5,6,7,8-tetrahydrofolate [RHEA:11824]
  Cofactors: Mg(2+)
  Location: Cytoplasm
  Evidence for the pathway: by sequence model

Sub-pathway: beta-alanine from L-aspartate
Step 1 of 1: Aspartate 1-decarboxylase, gene panD (Cvib_1551), UniProt A4SGF2, EC 4.1.1.11
  L-aspartate + H(+) = beta-alanine + CO2 [RHEA:19497]
  Cofactors: pyruvate
  Location: Cytoplasm
  Function: Catalyzes the pyruvoyl-dependent decarboxylation of aspartate to produce beta-alanine.
  Evidence for the pathway: by sequence model

Sub-pathway: (R)-pantothenate from (R)-pantoate and beta-alanine
Step 1 of 1: Pantothenate synthetase, gene panC (Cvib_1423), UniProt A4SG25, EC 6.3.2.1
  (R)-pantoate + beta-alanine + ATP = (R)-pantothenate + AMP + diphosphate + H(+) [RHEA:10912]
  Location: Cytoplasm
  Evidence for the pathway: by sequence model

Pathway: (R)-pantothenate biosynthesis (cofactor biosynthesis) in Chlorobium phaeovibrioides (strain DSM 265 / 1930) (Prosthecochloris vibrioformis (strain DSM 265)).
